Compound: Doxercalciferol
KEGG compound C08211
Also called: 1alpha-Hydroxyergocalciferol

Properties:
* Formula: C28H44O2
* Exact mass: 412.3341
* Mol weight: 412.65

Classification:
* Lipids > ST  Sterol lipids > ST03 Secosteroids > ST0301 Vitamin D2 and derivatives

Comment:
* Same as: D01009

Cross-references:
* CAS: 54573-75-0
* PubChem: 10410
* LIPIDMAPS: LMST03010028
* PDB-CCD: V2H[PDBj]
* NIKKAJI: J527.612H
